Pathway: LPS lipid A biosynthesis
Organism: Aliivibrio fischeri (strain MJ11) (Vibrio fischeri)

Class: Bacterial outer membrane biogenesis

Member: Bifunctional protein GlmU, gene glmU (VFMJ11_2697), UniProt B5FCY9, EC 2.7.7.23, 2.3.1.157
  alpha-D-glucosamine 1-phosphate + acetyl-CoA = N-acetyl-alpha-D-glucosamine 1-phosphate + CoA + H(+) [RHEA:13725]
  N-acetyl-alpha-D-glucosamine 1-phosphate + UTP + H(+) = UDP-N-acetyl-alpha-D-glucosamine + diphosphate [RHEA:13509]
  Cofactors: Mg(2+)
  Location: Cytoplasm
  Function: Catalyzes the last two sequential reactions in the de novo biosynthetic pathway for UDP-N-acetylglucosamine (UDP-GlcNAc). The C-terminal domain catalyzes the transfer of acetyl group from acetyl coenzyme A to glucosamine-1-phosphate (GlcN-1-P) to produce N-acetylglucosamine-1-phosphate (GlcNAc-1-P), which is converted into UDP-GlcNAc by the transfer of uridine 5-monophosphate (from uridine 5-triphosphate), a reaction catalyzed by the N-terminal domain.
  Evidence for the pathway: by sequence model
Member: Lipid-A-disaccharide synthase, gene lpxB (VFMJ11_2083), UniProt B5F9W3, EC 2.4.1.182
  a lipid X + a UDP-2-N,3-O-bis[(3R)-3-hydroxyacyl]-alpha-D-glucosamine = a lipid A disaccharide + UDP + H(+) [RHEA:67828]
  Function: Condensation of UDP-2,3-diacylglucosamine and 2,3-diacylglucosamine-1-phosphate to form lipid A disaccharide, a precursor of lipid A, a phosphorylated glycolipid that anchors the lipopolysaccharide to the outer membrane of the cell.
  Evidence for the pathway: by sequence model
